Pathway: N-acetylmuramate degradation
Organism: Aliivibrio fischeri (strain ATCC 700601 / ES114) (Vibrio fischeri)

Class: Amino-sugar metabolism

Member: N-acetylmuramic acid 6-phosphate etherase, gene murQ (VF_1114), UniProt Q5E5T7, EC 4.2.1.126
  N-acetyl-D-muramate 6-phosphate + H2O = N-acetyl-D-glucosamine 6-phosphate + (R)-lactate [RHEA:26410]
  Evidence for the pathway: by sequence model
